ABCC1 (Homo sapiens): relations recorded in Comparative Toxicogenomics Database (part 2 of 2)
Pathway Commons computed the links between genes from records about chemicals. Many just mean that two genes share a chemical or a treatment in the cited papers.

ABCC1 changes the state of PPIL3 [PMID 12018890, 23052202, 26598702]; PPM1A [PMID 12018890, 23052202, 26598702]; PPP2CA [PMID 12018890, 21655183, 23052202]; PRCC [PMID 12018890, 23052202, 26598702]; PRDX3 [PMID 12018890, 19408305, 23052202]; PRKCD [PMID 11082532, 12018890, 12088114, 15041471, 15498506, 17495969 and 3 more]; PRMT5 [PMID 12018890, 23052202, 26598702]; PRNP [PMID 12018890, 23052202, 26598702]; PRPS2 [PMID 12018890, 23052202, 26598702]; PSMB6 [PMID 12018890, 23052202, 26598702]; PSMC3 [PMID 12018890, 23052202, 26598702]; PSMD3 [PMID 12018890, 23052202, 26598702]; PSMD7 [PMID 12018890, 23052202, 26598702]; PTK2 [PMID 9734658, 10428472, 10673743, 10721769, 10766178, 11027660 and 118 more]; RAB17 [PMID 12018890, 23052202, 26598702]; RAB2B [PMID 12018890, 23052202, 26598702]; RABL3 [PMID 12018890, 23052202, 26598702]; RAD23A [PMID 12018890, 23052202, 26598702]; RAP1GDS1 [PMID 12018890, 23052202, 26598702]; RARA [PMID 12018890, 23052202, 26110921]; RB1 [PMID 12018890, 22484375, 23052202, 27297967, 34042274]; RBM12 [PMID 12018890, 23052202, 26598702]; RBP1 [PMID 12018890, 23052202, 26598702]; RBP2 [PMID 12018890, 23052202, 26598702]; RELA [PMID 12018890, 12485947, 12504668, 15314284, 15498506, 15561710 and 5 more].
ABCC1 changes the state of RIPK1 [PMID 12018890, 15314284, 23052202]; RMI2 [PMID 12018890, 23052202, 26598702]; RNF144A [PMID 12018890, 23052202, 26598702]; RNF4 [PMID 12018890, 20943951, 23028697, 23052202]; RNH1 [PMID 12018890, 23052202, 26598702]; RNPEP [PMID 12018890, 23052202, 26598702]; ROMO1 [PMID 12018890, 23052202, 26598702]; RP2 [PMID 12018890, 23052202, 26598702]; RPF2 [PMID 12018890, 23052202, 26598702]; RPS6KB2 [PMID 12018890, 23052202, 26598702]; RPSA [PMID 12018890, 23052202, 26598702]; RRM1 [PMID 12018890, 23052202, 26598702]; RUVBL1 [PMID 12018890, 23052202, 26598702]; RUVBL2 [PMID 12018890, 23052202, 26598702]; SAT2 [PMID 12018890, 23052202, 26598702]; SBSN [PMID 12018890, 23052202, 26598702]; SCARB2 [PMID 12018890, 23052202, 26598702]; SCIN [PMID 12018890, 23052202, 26598702]; SCLY [PMID 12018890, 23052202, 26598702]; SENP1 [PMID 12018890, 23052202, 26598702]; SEPTIN2 [PMID 12018890, 23052202, 26598702]; SESN2 [PMID 12018890, 23052202, 29662624]; SGTB [PMID 12018890, 23052202, 26598702]; SH3D19 [PMID 12018890, 23052202, 26598702]; SH3GL2 [PMID 12018890, 23052202, 26598702].
ABCC1 changes the state of SIRT1 [PMID 12485947, 12504668, 15498506, 15561710, 15845416, 19053318]; SIRT5 [PMID 12018890, 23052202, 26598702]; SLC45A4 [PMID 12018890, 23052202, 26598702]; SMPDL3A [PMID 12018890, 23052202, 26598702]; SMR3A [PMID 12018890, 23052202, 26598702]; SNX12 [PMID 12018890, 23052202, 26598702]; SOD1 [PMID 12485947, 12504668, 15498506, 15561710, 15845416, 19053318 and 1 more]; SOD2 [PMID 25575725, 27297967]; SP1 [PMID 12018890, 15761015, 23052202]; SPACA9 [PMID 12018890, 23052202, 26598702]; SPDYC [PMID 12018890, 23052202, 26598702]; SPEG [PMID 12018890, 23052202, 26598702]; SPINT1 [PMID 12018890, 23052202, 26598702]; SPR [PMID 12018890, 23052202, 26598702]; SPRR2G [PMID 12018890, 23052202, 26598702]; SPRR3 [PMID 12018890, 23052202, 26598702]; SPRYD7 [PMID 12018890, 23052202, 26598702]; SQSTM1 [PMID 12018890, 23052202, 30237564, 32284743]; SRI [PMID 12018890, 23052202, 26598702]; STAT4 [PMID 12018890, 23052202, 26598702]; STIP1 [PMID 12018890, 23052202, 26598702]; STOML2 [PMID 12018890, 23052202, 26598702]; STUB1 [PMID 12018890, 23052202, 26598702]; SUMO1 [PMID 9834237, 12018890, 20943951, 23052202, 26060329]; SUMO2 [PMID 12018890, 20943951, 23052202, 26060329].
ABCC1 changes the state of SYNJ2BP [PMID 12018890, 23052202, 26598702]; TAGLN [PMID 12018890, 23052202, 26598702]; TENT5C [PMID 12018890, 23052202, 26598702]; TERF2IP [PMID 12018890, 23052202, 26598702]; TERT [PMID 12018890, 15761015, 23052202]; TES [PMID 12018890, 23052202, 26598702]; TGIF1 [PMID 12018890, 18210215, 20074581, 21649584, 23052202]; THOC3 [PMID 12018890, 23052202, 26598702]; THOP1 [PMID 12018890, 23052202, 26598702]; TIGAR [PMID 12018890, 23052202, 26598702]; TKT [PMID 12018890, 23052202, 26598702]; TLE5 [PMID 12018890, 23052202, 26598702]; TMEM128 [PMID 12018890, 23052202, 26598702]; TMEM130 [PMID 12018890, 23052202, 26598702]; TNF [PMID 12018890, 12485947, 12504668, 15498506, 15561710, 15845416 and 8 more]; TNFRSF11B [PMID 15593184, 27297967]; TNNT2 [PMID 12018890, 23052202, 26598702]; TOMM34 [PMID 12018890, 23052202, 26598702]; TOX4 [PMID 12018890, 23052202, 26598702]; TP53 [PMID 12018890, 12088114, 12112851, 12485947, 12504668, 12807757 and 11 more]; TP53AIP1 [PMID 12018890, 15031205, 23052202]; TP73 [PMID 12018890, 15031205, 23052202]; TPI1 [PMID 12018890, 23052202, 26598702]; TPM3P9 [PMID 12018890, 23052202, 26598702]; TPMT [PMID 12018890, 23052202, 26598702].
ABCC1 changes the state of TPO [PMID 12018890, 23052202, 26598702]; TRIM10 [PMID 12018890, 23052202, 26598702]; TRIM27 [PMID 12018890, 23052202, 26598702]; TRUB1 [PMID 12018890, 23052202, 26598702]; TSC22D3 [PMID 12018890, 17081986, 23052202]; TSPAN31 [PMID 12018890, 23052202, 26598702]; TTC1 [PMID 12018890, 23052202, 26598702]; TYMP [PMID 12018890, 23052202, 26598702]; TYW3 [PMID 12018890, 23052202, 26598702]; UBA5 [PMID 12018890, 23052202, 26598702]; UBE2D2 [PMID 12018890, 23052202, 26598702]; UBE2I [PMID 12018890, 20378816, 23052202]; UBE2Z [PMID 12018890, 23052202, 26598702]; VCF2 [PMID 12018890, 23052202, 26598702]; VDAC1 [PMID 12018890, 17374990, 20937774, 23052202]; VEGFA [PMID 12018890, 23052202, 36229210]; VPS37B [PMID 12018890, 23052202, 26598702]; WIPF1 [PMID 12018890, 23052202, 26598702]; XBP1 [PMID 12018890, 22922937, 23052202]; XPO1 [PMID 12018890, 23052202, 33070465]; YKT6 [PMID 12018890, 23052202, 26598702]; YPEL5 [PMID 12018890, 23052202, 26598702]; YWHAH [PMID 12018890, 23052202, 30572915]; YWHAQ [PMID 12018890, 23052202, 33070465]; ZHX3 [PMID 12018890, 23052202, 26598702].
ABCC1 changes the state of ZNF213 [PMID 12018890, 23052202, 26598702]; ZNF428 [PMID 12018890, 23052202, 26598702]; ZNF576 [PMID 12018890, 23052202, 26598702]; ZNF641 [PMID 12018890, 23052202, 26598702]; ZNF81 [PMID 12018890, 23052202, 26598702]; ZPR1 [PMID 12018890, 23052202, 26598702]; ZSCAN2 [PMID 12018890, 23052202, 26598702].
ABCC1 controls consumption of 15-deoxy-delta(12,14)-prostaglandin J2 [PMID 21728338]; ATP [PMID 10856430, 16156793, 18955043].
ABCC1 controls expression of GCLC [PMID 21728338].
ABCC1 has its expression controlled by BMP4 [PMID 34480604]; CAT [PMID 22914566]; EGF [PMID 34480604]; ESR2 [PMID 19059307]; FGF1 [PMID 34480604]; FGF2 [PMID 34480604]; FGF9 [PMID 34480604]; GSK3B [PMID 25273023]; HGF [PMID 34480604]; HIF1A [PMID 29341321]; IL6 [PMID 29341321]; INHBA [PMID 34480604]; MYC; MYCN; PTGS2; PVT1 [PMID 35213076]; WNT3A [PMID 34480604].
ABCC1 has its state changed by ABCA8 [PMID 12379217, 18336795]; ABCB1 [PMID 15861398, 15880572]; ABCC2 [PMID 15652233, 15901800, 18180276, 18336795, 32003934]; ABCC3 [PMID 18336795]; ABCC4 [PMID 18336795, 27659809]; ABCG2 [PMID 15579473, 15880572, 19232821, 20332504]; AKR1B1 [PMID 15880572, 37257577]; AKR7A2 [PMID 15579473, 22001351]; ALDH2 [PMID 15672542, 25263579]; ALOX5AP [PMID 15628876]; APP [PMID 15672542, 17964426]; ATP7B [PMID 15579473, 24368744]; BGN [PMID 15579473, 15672542, 35234341]; BMI1 [PMID 15579473, 21445297]; CP [PMID 12572680, 15672542]; CXCL8 [PMID 15579473, 15628876, 28238931]; CYP1A1 [PMID 15579473, 35395335]; CYP1A2 [PMID 15579473, 31102647]; CYP2C19 [PMID 15579473, 31102647]; CYP2D6 [PMID 15579473, 31102647]; CYP2E1 [PMID 10573527, 15579473]; CYP3A4 [PMID 15579473, 25451576, 27485346, 31102647]; CYP3A5 [PMID 15579473, 26302866]; DEK [PMID 15579473, 28558019]; EPO [PMID 15579473, 22013135].
ABCC1 has its state changed by GCLC [PMID 11673643, 12504668, 15579473, 16599007, 17724089, 18556457 and 2 more]; GCLM [PMID 12975258, 15579473, 17724089, 32715377]; GSK3B [PMID 15579473, 25246272]; GSS [PMID 15579473, 18487201]; GSTA1 [PMID 15579473, 16890185]; GSTM1 [PMID 15579473, 21925487, 25420021]; HMOX1 [PMID 15579473, 15602829]; IL1B [PMID 10802230, 15579473]; INS [PMID 15579473, 26739624]; KEAP1 [PMID 15579473, 21972102]; KLF4 [PMID 15579473, 21833590]; LTC4S [PMID 10666225, 15628876]; MPO [PMID 15579473, 15628876, 31288001]; MYC [PMID 12226097, 15579473]; NFE2L2 [PMID 11287661, 15579473, 19608619, 20124447, 22546375, 24211276 and 3 more]; NNMT [PMID 15579473, 15628876, 31909875]; NQO1 [PMID 15579473, 19608619, 21034357]; OTUB1 [PMID 15579473, 15672542, 35234341]; PARK7 [PMID 15579473, 18331584]; PDGFRB [PMID 15579473, 29857117]; PLA2G5 [PMID 9495842, 15628876]; PON1 [PMID 15579473, 20079818]; PON3 [PMID 15579473, 20079818]; PTMA [PMID 15579473, 19442654]; RFK [PMID 15579473, 21308351].
ABCC1 has its state changed by SLC22A4 [PMID 15880572, 37453608]; SLC22A5 [PMID 15880572, 37453608]; SLC29A4 [PMID 15880572, 37453608]; SLC39A2 [PMID 15579473, 18385089]; SLC7A11 [PMID 15579473, 15672542, 35234341]; SLC9A1 [PMID 15880572]; SLCO1B1 [PMID 15579473, 15652233, 16316932, 16479312, 18180276, 18336795 and 6 more]; SLCO1B3 [PMID 18180276, 18336795, 19464309, 20176623, 32003934, 32305507 and 1 more]; SNCA [PMID 15579473, 15628876, 27026137, 27424009]; SOD2 [PMID 15130278, 15579473, 15628876]; TGFB1 [PMID 11260395, 14732287, 15579473, 34769192]; TNF [PMID 9535218, 10802230, 15579473, 20626112, 27793764]; TP53 [PMID 12967322, 15579473]; TYR [PMID 15579473, 20685355].
ABCC1 is affected by (+)-alpha-viniferin [PMID 16827148]; (+)-taxifolin [PMID 15041478]; (-)-epigallocatechin 3-gallate [PMID 25655047, 35218280]; (-)-matairesinol; (-)-trans-epsilon-viniferin [PMID 16827148]; (R)-homocamptothecin [PMID 12088114]; (S)-naringenin [PMID 11306701, 12485947, 16156793]; 17beta-estradiol [PMID 19580841, 23019147]; 17beta-estradiol 17-glucosiduronic acid [PMID 11278867, 18336795, 21918036]; 17beta-hydroxy-5alpha-androstan-3-one [PMID 17003774, 29581250]; 18alpha-glycyrrhetinic acid [PMID 18204840]; 2-tert-butylhydroquinone [PMID 11836020, 16014739]; 27-Hydroxycholesterol [PMID 33880675]; 3',4',7-trihydroxyisoflavone [PMID 22914566]; 3,3',5,5'-tetrabromobisphenol A [PMID 24014645]; 4'-epidoxorubicin [PMID 22914566, 23867903, 26335193]; 4,4'-sulfonyldiphenol [PMID 31945527]; 4-hydroxynon-2-enal; 5-aza-2'-deoxycytidine [PMID 11509559]; 5-methoxypsoralen [PMID 29079042]; 8-Br-cAMP [PMID 22079614]; ATP [PMID 15245331, 15355964, 15459206, 32472168]; Arsenic [PMID 18487201, 33736254]; Arsenic Trioxide [PMID 19100828, 22580103, 27736728, 29274627, 31355259]; BAYu9773 [PMID 18336795].
ABCC1 is affected by CHIR 99021 [PMID 34480604]; Cannabinol [PMID 18619955]; Delta(9)-tetrahydrocannabinol [PMID 18619955]; Diallyl sulfide [PMID 22397993]; Docetaxel [PMID 15239124, 19944135, 25655047]; Flavonoids analog [PMID 15465739, 15670588, 15916776]; Glyphosate [PMID 32800223]; Gold [PMID 28433809]; L-ascorbic acid [PMID 22914566, 34480604]; L-ascorbic acid 2-phosphate [PMID 34480604]; MK 571 [PMID 10025956, 10685512, 11331074, 11455017, 12490585, 12893836 and 26 more]; Mefloquine [PMID 16004972]; N(alpha)-methyl-L-tryptophan [PMID 31054353]; N-acetyl-L-cysteine [PMID 11820781, 15473893, 22914566, 23867903]; N-ethylmaleimide [PMID 9096673, 9334814, 16101123]; NS-398 [PMID 21745461]; Nutlin-3 [PMID 35213076]; Pentoxifylline [PMID 33775688]; PhIP [PMID 18680760]; Resveratrol [PMID 16156793, 19828106, 20350534, 24161697]; S-butyl-DL-homocysteine (S,R)-sulfoximine [PMID 15180633, 15473893, 15581632, 21918036]; SB 203580 [PMID 15585369]; U0126 [PMID 15526378]; Verapamil [PMID 7954421, 9334814, 11278867, 12485947, 15044619, 15451006 and 4 more]; Vincristine [PMID 10685512, 19944135, 21918036].
ABCC1 is affected by XAV939 [PMID 34480604]; abamectin [PMID 25865432]; acetylsalicylic acid [PMID 21900887]; acrolein [PMID 32845096]; aflatoxin B1 [PMID 30157460]; afrormosin [PMID 15796199]; apigenin [PMID 11306701, 12485947, 15670588]; arotinoid acid [PMID 34480604]; baicalein [PMID 15670588]; beclomethasone [PMID 15370884]; benzbromarone [PMID 9096673, 9334814, 15041471, 16101123]; benzene-1,2,4-triol [PMID 17572062]; benzo[a]pyrene [PMID 22316170, 26238291, 27901495, 30157460]; benzo[a]pyrene diol epoxide I [PMID 19150397]; benzo[e]pyrene [PMID 30157460]; bilirubin IXalpha [PMID 15245331]; biochanin A [PMID 15581599]; bisdemethoxycurcumin [PMID 15885658, 16021489]; bisphenol A [PMID 29275510]; bortezomib [PMID 20977926, 33775688]; butan-1-ol [PMID 29432896]; butanal [PMID 26079696]; cadmium dichloride [PMID 21362169, 23724302, 23741332]; caffeine [PMID 35688186]; calcitriol [PMID 21592394].
ABCC1 is affected by camptothecin [PMID 12115804]; cannabidiol [PMID 18619955]; carboplatin [PMID 27692344]; celecoxib [PMID 18202791, 21745461]; chenodeoxycholic acid [PMID 16101123, 33819548]; chloroquine [PMID 27692344]; chlorpyrifos [PMID 32800223]; cholic acid [PMID 16101123]; chrysoeriol [PMID 15670588]; cisplatin [PMID 26721606]; clobetasol [PMID 16882163]; clothianidin [PMID 31626844]; copper(II) sulfate [PMID 19549813]; cortisol [PMID 34480604]; coumarin [PMID 35688186]; curcumin [PMID 15885658, 16021489, 26409325]; cyclosporin A [PMID 7954421, 16636798, 20106945, 25562108]; dabrafenib [PMID 34780725]; daidzein [PMID 16156793]; deltamethrin [PMID 32800223]; demethoxycurcumin [PMID 15885658, 16021489]; deoxycholic acid [PMID 16101123, 33819548]; diallyl disulfide [PMID 22397993]; diallyl trisulfide [PMID 22397993]; dicrotophos [PMID 28302478].
ABCC1 is affected by diosmetin [PMID 15670588]; disulfiram [PMID 14978246]; doxorubicin [PMID 10685512, 15880572, 17852453, 18560228, 22712078, 24161697 and 3 more]; emamectin [PMID 25865432]; enasidenib [PMID 35972551]; eriodictyol [PMID 15670588]; flavone [PMID 15041478]; folic acid [PMID 15041471, 15657365]; formononetin [PMID 15796199, 23867903]; galangin [PMID 15670588]; gallocatechin [PMID 15796199]; genistein [PMID 9334814, 11306701, 12485947, 12893836, 15581599, 15916776]; glutathione [PMID 11306701, 12018890, 15245331, 15581632, 15766272, 21918036 and 2 more]; glutathione disulfide [PMID 11306701, 15628876, 21918036]; glyburide [PMID 15652236]; glycochenodeoxycholic acid [PMID 33819548]; glycocholic acid [PMID 16101123, 33819548]; glycodeoxycholic acid [PMID 16101123, 33819548]; haloperidol [PMID 15946544]; heparin [PMID 17352253]; hesperetin [PMID 16156793]; hexadecanoic acid [PMID 33736254]; hypericin [PMID 24994473]; idarubicin; indometacin [PMID 12142058, 12893836, 15066675, 15581599, 15715484, 15804283 and 5 more].
ABCC1 is affected by irinotecan [PMID 15897249, 18927307]; isoflavones [PMID 15916776]; isoorientin [PMID 34019859]; isorhamnetin [PMID 15670588]; ivermectin [PMID 25865432]; kaempferol [PMID 11306701, 15670588, 15796199]; ketoconazole [PMID 33766574]; leflunomide [PMID 28988120]; leukotriene C4; lithocholic acid [PMID 16101123]; lithocholic acid sulfate [PMID 16101123]; luteolin [PMID 15670588]; maleate [PMID 16364236]; mebendazole [PMID 28606429]; mercury dichloride [PMID 15585369, 15590114, 22580103, 22819804]; methapyrilene [PMID 30157460]; methotrexate [PMID 23897011, 24736981]; methoxsalen [PMID 29079042]; methylarsonic acid [PMID 24091636]; methylarsonous acid [PMID 29752257]; methylmercury compound [PMID 32915249]; metiram [PMID 32800223]; morin [PMID 15670588]; myricetin [PMID 11306701, 15670588, 15896345]; nemorubicin.
ABCC1 is affected by nickel atom [PMID 25583101]; nickel sulfate [PMID 16780908]; nimesulide [PMID 21745461]; nimustine [PMID 9393752]; nobiletin [PMID 18955043]; ozone [PMID 32845096]; paclitaxel [PMID 29341321]; paracetamol [PMID 15496496, 17627974, 17935745, 21420995, 23728527, 24631341 and 1 more]; paraquat [PMID 26358524]; perfluorooctane-1-sulfonic acid [PMID 24014645, 32790152]; perfluorooctanoic acid [PMID 24014645, 32790152]; phenethyl caffeate [PMID 15885658]; phenothiazines [PMID 16364236]; phorbol 13-acetate 12-myristate [PMID 15517594]; poly(ethylene imine) [PMID 28433809]; polyphenol [PMID 15465739]; proanthocyanidin [PMID 31355259]; probenecid [PMID 9096673, 9334814, 12387749, 12893836, 15066675, 15456083 and 7 more]; prodigiosin [PMID 15746575]; prostaglandins E; puromycin [PMID 20018165]; quercetin [PMID 11306701, 11836020, 12485947, 15041478, 15670588, 16156793 and 5 more]; raloxifene hydrochloride [PMID 19059307]; ribonucleotide; rifampicin [PMID 17191263, 35972551].
ABCC1 is affected by robinetin [PMID 15670588]; robinin [PMID 15796199]; romidepsin; selenomethylselenocysteine [PMID 15897249]; silibinin [PMID 16156793]; silver molecular entity [PMID 29703973]; sodium arsenite [PMID 11455017, 15694464, 17003472, 19933942, 20008137, 20339138 and 4 more]; sodium dodecyl sulfate [PMID 16101123]; sodium fluoride [PMID 16101123]; sulfinpyrazone [PMID 12893836, 15044619]; sulindac [PMID 11820781]; tamoxifen [PMID 19059307]; tartrazine [PMID 33819548]; taurocholic acid [PMID 16101123]; taurodeoxycholic acid [PMID 16101123]; taxane [PMID 15771464]; testosterone [PMID 21592394]; titanium dioxide [PMID 33766574]; tocopherol [PMID 15617835]; triclosan [PMID 29849464]; ursodeoxycholic acid [PMID 16101123]; valproic acid [PMID 17292431, 25979313]; venlafaxine hydrochloride [PMID 17191263]; zafirlukast [PMID 15180633]; zearalenone [PMID 19580841, 19647055].
ABCC1 is affected by zidovudine [PMID 24292225].
ABCC1 is in a complex with CAPRIN1; JUN.